MNXR168686: phycobiliprotein cysteine-84 phycobilin lyase

Reaction: apo-L-cysteinyl(84)-[C-phycoerythrin alpha-subunit] + (2R,3E)-phycoerythrobilin = phycoerythrobilin-L-cysteinyl(84)-[C-phycoerythrin alpha-subunit]
Not balanced or not checked.
Compounds:
- apo-L-cysteinyl(84)-[C-phycoerythrin alpha-subunit] (MNXM1090267; rheaG:11234)
- (2R,3E)-phycoerythrobilin (MNXM728550; chebi:85276), C33H36N4O6, charge -2, SMILES C=CC1=C(C)[C@@H](CC2=C(C)C(CCC(=O)[O-])=C(/C=C3\N=C(/C=C4\NC(=O)[C@H](C)\C4=C/C)C(C)=C3CCC(=O)[O-])N2)NC1=O
- phycoerythrobilin-L-cysteinyl(84)-[C-phycoerythrin alpha-subunit] (MNXM1090274; rheaG:11243)
EC numbers: 4.4.1.29 (phycobiliprotein cysteine-84 phycobilin lyase)

The same reaction in each source database:
- Rhea 45504: phycoerythrobilin-L-cysteinyl(84)-[C-phycoerythrin alpha-subunit] = apo-L-cysteinyl(84)-[C-phycoerythrin alpha-subunit] + (2R,3E)-phycoerythrobilin
